HOXB5 (homeobox B5)
Signalling relations curated in SPIKE. Organism: Homo sapiens.

- Upstream: RARA regulates (effect not stated) HOXB5 by transcription regulation [Balmer 2005, PMID 16081280]